Organism: Homo sapiens

Regulation collected from pathway and interaction resources:
1. AR (Androgen receptor) induces transcription of [this gene product] [DoRothEA-A, HTRIdb, IntAct, PAZAR, DoRothEA confidence A; PMID 20610535]
2. FOXP3 (Forkhead box protein P3) regulates transcription of [this gene product] [HTRIdb; PMID 20554955]
3. Transcription factors without a cited paper, each regulates transcription of [this gene product]: ERG [IntAct, ReMap, DoRothEA confidence B]

Intercellular roles and location: cell surface, intracellular, plasma membrane, plasma membrane transmembrane, transmembrane, transmembrane predicted

Target: FAM174B
Identifier: Q3ZCQ3
Protein name: Membrane protein FAM174B